Pathway figure: Inhibition of the canonical Wnt/Beta-catenin signaling pathway by BI 905677
Paper: A phase I dose-escalation study of LRP5/6 antagonist BI 905677 in patients with advanced solid tumors. H.-J. Lenz, et al. ESMO Open. 2024 Nov;9(11). PMC11670700, F1
Automatic matches of the figure's words to Homo sapiens gene names (unchecked): LGR4, RNF43, ZNRF3, LRP5, LRP6, CTNNB1, TCF4

Caption: Inhibition of the canonical Wnt/β-catenin signaling pathway by BI 905677. Adapted from Hao et al.7Cancers. 2016;8:54. Dvl, Dishevelled; LRP5/6, low-density lipoprotein receptor-related protein 5/6; RSPO, R-spondin
